Compound: 5-Carboxy-2-oxohept-3-enedioate
KEGG compound C04052
Also called: 5-Oxopent-3-ene-1,2,5-tricarboxylate

Properties
Formula: C8H8O7
Exact mass: 216.0270
Mol weight: 216.14

Reactions
5-Carboxy-2-oxohept-3-enedioate <=> 2-Oxohept-3-enedioate + CO2 (R04133, EC 4.1.1.68)
5-Carboxymethyl-2-hydroxymuconate <=> 5-Carboxy-2-oxohept-3-enedioate (R04379, EC 5.3.3.10)
5-Carboxy-2-oxohept-3-enedioate <=> 2-Hydroxyhepta-2,4-dienedioate + CO2 (R04380, EC 4.1.1.68)

Pathways
Tyrosine metabolism (map00350)
Metabolic pathways (map01100)
Microbial metabolism in diverse environments (map01120)
Degradation of aromatic compounds (map01220)

Modules
Homoprotocatechuate degradation, homoprotocatechuate => 2-oxohept-3-enedioate (M00533)

Cross-references
PubChem: 6753
ChEBI: 15924
NIKKAJI: J2.378.574I
